Class: ligand-gated ion channel

Members:
nicotinic acetylcholine receptor α1 subunit: CHRNA1 (cholinergic receptor nicotinic alpha 1 subunit)
nicotinic acetylcholine receptor α2 subunit: CHRNA2 (cholinergic receptor nicotinic alpha 2 subunit)
nicotinic acetylcholine receptor α3 subunit: CHRNA3 (cholinergic receptor nicotinic alpha 3 subunit)
nicotinic acetylcholine receptor α4 subunit: CHRNA4 (cholinergic receptor nicotinic alpha 4 subunit)
nicotinic acetylcholine receptor α5 subunit: CHRNA5 (cholinergic receptor nicotinic alpha 5 subunit)
nicotinic acetylcholine receptor α6 subunit: CHRNA6 (cholinergic receptor nicotinic alpha 6 subunit)
nicotinic acetylcholine receptor α7 subunit: CHRNA7 (cholinergic receptor nicotinic alpha 7 subunit)
nicotinic acetylcholine receptor α8 subunit (avian)
nicotinic acetylcholine receptor α9 subunit: CHRNA9 (cholinergic receptor nicotinic alpha 9 subunit)
nicotinic acetylcholine receptor α10 subunit: CHRNA10 (cholinergic receptor nicotinic alpha 10 subunit)
nicotinic acetylcholine receptor β1 subunit: CHRNB1 (cholinergic receptor nicotinic beta 1 subunit)
nicotinic acetylcholine receptor β2 subunit: CHRNB2 (cholinergic receptor nicotinic beta 2 subunit)
nicotinic acetylcholine receptor β3 subunit: CHRNB3 (cholinergic receptor nicotinic beta 3 subunit)
nicotinic acetylcholine receptor β4 subunit: CHRNB4 (cholinergic receptor nicotinic beta 4 subunit)
nicotinic acetylcholine receptor γ subunit: CHRNG (cholinergic receptor nicotinic gamma subunit)
nicotinic acetylcholine receptor δ subunit: CHRND (cholinergic receptor nicotinic delta subunit)
nicotinic acetylcholine receptor ε subunit: CHRNE (cholinergic receptor nicotinic epsilon subunit)

Target family: Nicotinic acetylcholine receptors  (nACh)